Compound: 2-Ethylphenol
KEGG compound C14385
Also called: o-Ethylphenol

[Properties]
  Formula: C8H10O
  Exact mass: 122.0732
  Mol weight: 122.16

[Comment]
  3-Ethylphenol
  4-Ethylphenol

[Cross-references]
  CAS: 90-00-6
  PubChem: 17395385
  ChEBI: 34275
  PDB-CCD: JZ1[PDBj]
  J-GLOBAL: J3.550E
